TGDS (TDP-glucose 4,6-dehydratase)
Signalling relations curated in SPIKE. Organism: Homo sapiens.

Interacts with: NCK1 [PMID 17474147]; PIK3R1 [PMID 17474147]